# Signaling by Lipoxin/Leukotriene
Organism: Homo sapiens
Source: CellPhoneDB v5

Ligand -> receptor pairs (+ joins subunits):
1. 12oxoLeukotrieneB4 (made or released through PTGR1) -> LTB4R (ligand-receptor)
2. 12oxoLeukotrieneB4 (made or released through PTGR1) -> LTB4R2 (ligand-receptor)
3. 5SHpETE (made or released through ALOX5+LTC4S+ALOX5AP) -> OXER1 (ligand-receptor)
4. LTC4 (made or released through LTC4S) -> CYSLTR2 (ligand-receptor)
5. LTC4 (made or released through LTC4S) -> CYSLTR1 (ligand-receptor)
6. LTD4 (made or released through GGT1) -> CYSLTR2 (ligand-receptor)
7. LTD4 (made or released through GGT1) -> CYSLTR1 (ligand-receptor)
8. LeukotrieneB4 (made or released through LTA4H) -> GPR17 (ligand-receptor)
9. LeukotrieneB4 (made or released through LTA4H) -> LTB4R (ligand-receptor)
10. LeukotrieneB4 (made or released through LTA4H) -> LTB4R2 (ligand-receptor)
11. LeukotrieneC4 (made or released through ALOX5AP+ALOX5+LTC4S) -> GPR17 (ligand-receptor)
12. LeukotrieneC4 (made or released through ALOX5AP+ALOX5+LTC4S) -> CYSLTR2 (ligand-receptor)
13. LeukotrieneC4 (made or released through ALOX5AP+ALOX5+LTC4S) -> CYSLTR1 (ligand-receptor)
14. LeukotrieneD4 (made or released through GGT1+GGT5) -> GPR17 (ligand-receptor)
15. LeukotrieneD4 (made or released through GGT1+GGT5) -> CYSLTR2 (ligand-receptor)
16. LeukotrieneD4 (made or released through GGT1+GGT5) -> CYSLTR1 (ligand-receptor)
17. LeukotrieneE4 (made or released through DPEP1) -> CYSLTR2 (ligand-receptor)
18. LeukotrieneE4 (made or released through DPEP1) -> CYSLTR1 (ligand-receptor)
19. LeukotrieneE4 (made or released through DPEP2) -> CYSLTR2 (ligand-receptor)
20. LeukotrieneE4 (made or released through DPEP2) -> CYSLTR1 (ligand-receptor)
21. LeukotrieneE4 (made or released through DPEP3) -> CYSLTR2 (ligand-receptor)
22. LeukotrieneE4 (made or released through DPEP3) -> CYSLTR1 (ligand-receptor)
23. LipoxinA4 (made or released through ALOX12) -> FPR2 (ligand-receptor)
24. LipoxinA4 (made or released through ALOX12) -> CYSLTR1 (ligand-receptor)
25. LipoxinA4 (made or released through ALOX5+ALOX5AP+LTC4S) -> FPR2 (ligand-receptor)
26. LipoxinA4 (made or released through ALOX5+ALOX5AP+LTC4S) -> CYSLTR1 (ligand-receptor)
27. LTB -> LTBR (ligand-receptor)

Ligand-side genes: ALOX12 (Polyunsaturated fatty acid lipoxygenase ALOX12); ALOX5 (Polyunsaturated fatty acid 5-lipoxygenase); ALOX5AP (Arachidonate 5-lipoxygenase-activating protein); DPEP1 (Dipeptidase 1); DPEP2 (Dipeptidase 2); DPEP3 (Dipeptidase 3); GGT1 (Glutathione hydrolase 1 proenzyme); GGT5 (Glutathione hydrolase 5 proenzyme); LTA4H (Leukotriene A-4 hydrolase); LTB (Lymphotoxin-beta); LTC4S (Leukotriene C4 synthase); PTGR1 (Prostaglandin reductase 1)
Receptor genes: CYSLTR1 (Cysteinyl leukotriene receptor 1); CYSLTR2 (Cysteinyl leukotriene receptor 2); FPR2 (N-formyl peptide receptor 2); GPR17 (Uracil nucleotide/cysteinyl leukotriene receptor); LTB4R (Leukotriene B4 receptor 1); LTB4R2 (Leukotriene B4 receptor 2); LTBR (Tumor necrosis factor receptor superfamily member 3); OXER1 (Oxoeicosanoid receptor 1)